A lipid-related gene of Rattus norvegicus (LIPID MAPS Proteome Database).

EC Number: 1.1.1.21
Biophysicochemical Properties: Kinetic parameters: KM=1.5 uM for NADPH {ECO:0000269 PubMed:21048316, ECO:0000269 PubMed:21168333}; KM=220 uM for NADH {ECO:0000269 PubMed:21048316, ECO:0000269 PubMed:21168333}; KM=0.16 uM for 4-oxo-2-nonenal {ECO:0000269 PubMed:21048316, ECO:0000269 PubMed:21168333}; KM=37 uM for geraniol {ECO:0000269 PubMed:21048316, ECO:0000269 PubMed:21168333}; KM=1.5 uM for 4-nitrobenzaldehyde {ECO:0000269 PubMed:21048316, ECO:0000269 PubMed:21168333}; pH dependence: Optimum pH is 6.5-7. {ECO:0000269 PubMed:21048316, ECO:0000269 PubMed:21168333};
Catalytic Activity: Alditol + NAD(P)(+) = aldose + NAD(P)H
Enzyme Regulation: Inhibited by tolrestat and epalrestat
Function: Reduces a broad range of aliphatic and aromatic aldehydes to the corresponding alcohols. May play a role in the metabolism of xenobiotic aromatic aldehydes
Similarity: Belongs to the aldo/keto reductase family
Subcellular Location: Cytoplasm .
Subunit: Monomer
KEGG pathways: Fructose and mannose metabolism; Galactose metabolism; Glycerolipid metabolism; Metabolic pathways; Pentose and glucuronate interconversions
Reactome pathways: Disease; Diseases associated with visual transduction; Retinoid metabolism and transport; Signal Transduction; Visual phototransduction
GO function: alditol:NADP+ 1-oxidoreductase activity (TAS); aldo-keto reductase (NADP) activity (TAS)
GO component: mitochondrion (IEA)
Domains: Aldo/keto reductase; Aldo/keto reductase subgroup; Aldo/keto reductase, conserved site; NADP-dependent oxidoreductase domain

The entry described above is Akr1b7, aldo-keto reductase family 1, member B7 (Rattus norvegicus).